WASH complex
Type: complex
Organism: Homo sapiens
Identifier: SIGNOR-C258
Members: WASHC1, WASHC5, WASHC4, WASHC3, WASHC2C

Targets:
WASH complex (complex) up-regulates the activity of ARP2/3 (complex) by binding. PMID 20498093